Curated chemical-gene interactions, Comparative Toxicogenomics Database
Organism: Physeter macrocephalus

The compound binds to protein:
- MB (PMID 17173408)

Compound: Iron (MeSH D007501)
